Caption: SlBES1 and SlBZR1 function differently in flavonoid and carotenoid pathways, as revealed by genome-wide RNA-seq and DAP-seq analyses.Color blocks with distinct backgrounds represent separate pathways. Both carotenoid and flavonoid metabolic pathways originate from phosphoenolpyruvate in the shikimate pathway. Carotenoid biosynthesis proceeds through the plastidial MEP pathway, which supplies the C5 precursor metabolites isopentenyl diphosphate (IPP) and dimethylallyl diphosphate (DMAPP). The flavonoid pathway uses NarCh as its precursor, derived from phenylalanine. Shikimate pathway: G3P, glyceraldehyde 3-phosphate. MEP pathway: MEP, methylerythritol 4-phosphate; GGPP, geranylgeranyl diphosphate; DXS, 1-deoxy-D-xylulose 5-phosphate synthase; GGPPS, GGPP synthase. Carotenoid pathway: PSY1, phytoene synthase 1; PDS, phytoene desaturase; ZISO, ζ-carotene isomerase; ZDS, ζ-carotene desaturase; CRTISO, carotenoid isomerase; LCY-E, lycopene εε-cyclase; LCY-B, lycopene β-cyclase. Flavonoid pathway: PAL, phenylalanine ammonia-lyase; 4CL, 4-coumarate:CoA ligase; CHS1, chalcone synthase 1; CHS2, chalcone synthase 2; CHI, chalcone isomerase; F3H, flavanone-3-hydroxylase; FLS, flavonol synthase; F3′H, flavonoid 3′-hydroxylase. Transcriptional regulators: SlBZR1, SlBES1, and SlMYB12. Small circles represent differentially expressed genes co-regulated by SlBES1 and SlBZR1, identified through genome-wide RNA-seq and DAP-seq analysis. From left to right, the three circles indicate gene expression ratios of bzr1:WT at the MG stage, bes1:WT at the B stage, and bzr1 bes1:WT at the P (pink) stage. Red shading of the circles denotes upregulated expression, while blue indicates downregulation
Paper: SlBES1-mediated brassinosteroid signaling suppresses flavonoid biosynthesis in tomato fruit. Yue Jian, et al. Plant Commun. 2025 Nov 10;6(11). PMC12785153, F6
Pathway figure: SlBES1 and SlBZR1 function differently in flavonoid and carotenoid pathways, as revealed by genome-wide RNA-seq and DAP-seq analyses
